MNXR133888: beta-lactamase

Reaction: cefamandole + H2O = Substituted beta-amino acid
Not balanced or not checked.
Compounds:
- cefamandole (MNXM153219; chebi:3480), C18H18N6O5S2, charge 0, SMILES CN1N=NN=C1SCC1=C(C(=O)O)N2C(=O)[C@@H](NC(=O)[C@H](O)C3=CC=CC=C3)[C@H]2SC1
- H2O (WATER; mnx:WATER), H2O, charge 0, SMILES [H]O[H]
- Substituted beta-amino acid (MNXM740674; sabiorkM:6865)
EC numbers: 3.5.2.6 (beta-lactamase)

The same reaction in each source database:
- SABIO-RK 9661: H2O + Cefamandole = Substituted beta-amino acid
